Phenytoin
Homo sapiens, Comparative Toxicogenomics Database, MeSH D010672

Phenytoin results in increased expression of mRNA:
- ANXA4, CASP10, COL11A1, COL1A1, COL1A2, CTSB, DAP3, EOMES, FGF5, FGF9, FLRT2, FN1, IFNGR1, IFNGR2, INSR, ITGA8, KRT2, LPIN1, MAP1B, MDK, NCAN, NFKB1, PDGFA, PDGFB, PIP4K2A, PRSS12, RPL28, RPSA, S100A10, S100A4, SC5D, SMC3, SP3, TGFB3, TNF, VCAN, VIM (PMID 14741686)
- FGF8, HOXB7, HOXB9, NEUROG2, OLIG3, PAX6, WNT5A (PMID 31711903)
- COL6A1, COL6A2, COL6A3 (PMID 8224229)
- CTSL, MMP1, TIMP1 (PMID 10914799)
- CYP3A5, CYP3A7 (PMID 12673034)
- FGF, FGFR2 (PMID 11352631)
- GSTA1, TP53 (PMID 11134551)
- CYP1A1 (PMID 9860486)
- CYP2B6 (PMID 15123723)
- CYP2C9 (PMID 14600250)
- CYP2E1 (PMID 18206661)
- CYP3A4 (PMID 10219967)
- MIR4680 (PMID 38191190)
- UGT1A1 (PMID 10421657)

Phenytoin results in decreased expression of mRNA:
- ADAM8, AFP, BMP1, CALM2, CAPN5, CCND1, CDKN1A, CELA2A, COL18A1, COL6A1, DAPK2, FMOD, FRS3, GSTK1, GSTO1, PLAUR, PLXNB2, STAT4, VEGFB (PMID 14741686)
- ALDH1A2, EYA1, FOXC2, MEOX1, PAX3, TCF15, UNCX (PMID 31711903)
- MMP1, MMP2, MMP3 (PMID 15948689)
- ERBB2, JADE1 (PMID 38191190)
- ACE2 (PMID 32808185)
- COL1A1 (PMID 8971655)

Phenytoin results in increased expression of protein:
- CYP2E1, CYP3A4 (PMID 18206661)
- FGF, FGFR2 (PMID 11352631)
- CKM (PMID 6682525)
- CYP2B6 (PMID 12571232)
- MYC (PMID 10695937)
- PTH (PMID 20683115)
- TIMP1 (PMID 15948689)
- UGT1A1 (PMID 10421657)

Phenytoin results in decreased activity of protein:
- CTSB, CTSL (PMID 10914799)
- ABCB1 (PMID 18408562)
- CYP19A1 (PMID 17959350)
- KCNH2 (PMID 21158687)
- SCN2A (PMID 11212204)

Phenytoin results in decreased expression of protein:
- CCND1, CCNE1, ERBB2, JADE1 (PMID 38191190)
- ITGA2, ITGB1 (PMID 15948689)

Phenytoin results in increased activity of protein:
- CYP3A4, NR1I2 (PMID 12065438)
- CYP2B6 (PMID 14977870)
- CYP2C9 (PMID 19202563)
- NR1I3 (PMID 15849716)

Phenytoin results in decreased phosphorylation of protein:
- MAPK1, MAPK3 (PMID 15948689)

Phenytoin affects the activity of protein:
- NR1I2 (PMID 23611293)
- PON1 (PMID 28032682)

Phenytoin results in increased methylation of promoter:
- MGMT (PMID 15949900)

Phenytoin results in decreased degradation of protein:
- NFKBIA (PMID 15948689)

Phenytoin results in increased localization of protein:
- NR1I3 (PMID 15123723)

Phenytoin affects the expression of mRNA:
- UGT1A1 (PMID 15849716)

Interactions in context:
- ABCB1 protein affects the abundance of Phenytoin (PMID 10580886, 8001500)
- ABCB1 protein affects the susceptibility to Phenytoin (PMID 14749549, 17376120, 17529887)
- ABCB1 protein results in increased metabolism of Phenytoin (PMID 16220110)
- ABCC2 protein affects the susceptibility to Phenytoin (PMID 17376120)
- Phenytoin results in increased expression of and affects the localization of BCL2 protein (PMID 10695937)
- CAT protein results in decreased susceptibility to Phenytoin (PMID 21252394)
- MIR4680 affects the reaction [Phenytoin results in decreased expression of CCND1 protein] (PMID 38191190)
- MIR4680 affects the reaction [Phenytoin results in decreased expression of CCNE1 protein] (PMID 38191190)
- Phenytoin inhibits the reaction [IL1B protein results in decreased expression of COL1A1 mRNA] (PMID 8971655)
- [CYP1A2 protein co-treated with CYP2C9 protein co-treated with CYP3A4 protein co-treated with CYP2D6 protein co-treated with CYP2C19 protein] affects the susceptibility to Phenytoin (PMID 23397584)
- Dexamethasone promotes the reaction [NR3C1 protein affects the reaction [NR1I2 protein promotes the reaction [Phenytoin results in increased expression of CYP2B6 mRNA]]] (PMID 12695351)
- N-(3-(aminomethyl)benzyl)acetamidine inhibits the reaction [Phenytoin results in increased expression of CYP2B6 mRNA] (PMID 18206661)
- NOC 18 inhibits the reaction [Phenytoin results in increased expression of CYP2B6 protein] (PMID 18206661)
- NR1I2 protein affects the reaction [Phenytoin results in increased expression of and results in increased activity of CYP2B6 protein] (PMID 12695351)
- NR1I2 protein promotes the reaction [Phenytoin results in increased expression of CYP2B6 mRNA] (PMID 12695351)
- NR1I3 protein affects the reaction [Phenytoin results in increased expression of CYP2B6 mRNA] (PMID 15123723)
- [Phenytoin results in increased activity of NR1I3 protein alternative form] which results in increased expression of CYP2B6 mRNA (PMID 17041008)
- Phenytoin results in increased expression of and results in increased activity of CYP2B6 protein (PMID 12695351)
- pimagedine inhibits the reaction [Phenytoin results in increased expression of CYP2B6 mRNA] (PMID 18206661)
- CYP2C protein results in increased hydroxylation of Phenytoin (PMID 9195021)
- CYP2C19 gene polymorphism results in decreased hydroxylation of Phenytoin (PMID 9860067)
- CYP2C19 gene polymorphism results in decreased metabolism of Phenytoin (PMID 16789993, 9146858, 9333104)
- CYP2C19 protein affects the metabolism of Phenytoin (PMID 15855726)
- CYP2C19 protein results in increased hydroxylation of Phenytoin (PMID 9860067)
- CYP2C19 protein results in increased metabolism of Phenytoin (PMID 16220110, 16789993, 18511451)
- [Clozapine results in decreased activity of CYP2C9 protein] which results in increased susceptibility to Phenytoin (PMID 17961958)
- CYP2C9 5' UTR polymorphism results in decreased metabolism of Phenytoin (PMID 11503012)
- CYP2C9 gene polymorphism results in decreased hydroxylation of Phenytoin (PMID 16873909, 9860067)
- CYP2C9 gene polymorphism results in decreased metabolism of Phenytoin (PMID 10208645, 11434505, 11503012)
- CYP2C9 gene polymorphism results in increased susceptibility to Phenytoin (PMID 11740344)
- CYP2C9 protein affects the metabolism of Phenytoin (PMID 15855726, 20405111)
- CYP2C9 protein alternative form affects the metabolism of Phenytoin (PMID 27163851)
- CYP2C9 protein results in increased hydroxylation of Phenytoin (PMID 16873909, 2025243, 33961833)
- [CYP2C9 protein results in increased hydroxylation of Phenytoin] which results in increased abundance of hydroxyphenytoin (PMID 33961833)
- CYP2C9 protein results in increased metabolism of Phenytoin (PMID 10208645, 10510154, 10850388)
- Miconazole inhibits the reaction [CYP2C9 protein results in increased hydroxylation of Phenytoin] (PMID 33961833)
- Miconazole inhibits the reaction [[CYP2C9 protein results in increased hydroxylation of Phenytoin] which results in increased abundance of hydroxyphenytoin] (PMID 33961833)
- NR1I2 protein affects the reaction [Phenytoin results in increased expression of CYP2C9 mRNA] (PMID 14600250)
- NOC 18 inhibits the reaction [Phenytoin results in increased expression of CYP2E1 mRNA] (PMID 18206661)
- N-Methyl-3,4-methylenedioxyamphetamine inhibits the reaction [Phenytoin promotes the reaction [NR1I2 protein results in increased expression of CYP3A4 mRNA]] (PMID 21402137)
- NOC 18 inhibits the reaction [Phenytoin results in increased expression of CYP3A4 mRNA] (PMID 18206661)
- NR1I2 protein affects the reaction [Phenytoin results in increased expression of CYP3A4 mRNA] (PMID 12695340)
- NR3C1 protein promotes the reaction [Phenytoin results in increased expression of CYP3A4 mRNA] (PMID 10219967)
- Phenytoin promotes the reaction [CYP3A4 protein results in increased hydroxylation of Cholecalciferol] (PMID 16207822)
- Phenytoin promotes the reaction [NR1I2 protein results in increased expression of CYP3A4 mRNA] (PMID 21402137)
- EPHX1 gene polymorphism affects the susceptibility to Phenytoin (PMID 19952982)
- MIR4680 affects the reaction [Phenytoin results in decreased expression of ERBB2 mRNA] (PMID 38191190)
- MIR4680 affects the reaction [Phenytoin results in decreased expression of ERBB2 protein] (PMID 38191190)
- [Clobazam co-treated with Phenytoin] results in increased expression of [F2 protein binds to SERPINC1 protein] (PMID 16376047)
- HLA-B gene polymorphism affects the susceptibility to Phenytoin (PMID 20235791)
- MIR4680 affects the reaction [Phenytoin results in decreased expression of JADE1 mRNA] (PMID 38191190)
- MIR4680 affects the reaction [Phenytoin results in decreased expression of JADE1 protein] (PMID 38191190)
- Phenytoin promotes the reaction [NR1I3 protein modified form binds to NCOA1 protein] (PMID 21924250)
- Phenytoin inhibits the reaction [lipopolysaccharide, Escherichia coli O111 B4 results in increased localization of and results in increased activity of NFKB1 protein] (PMID 10700573)
- Phenytoin binds to and results in increased activity of NR1I2 protein (PMID 14977870, 15039302)
- Phenytoin inhibits the reaction [lipopolysaccharide, Escherichia coli O111 B4 results in increased localization of and results in increased activity of RELA protein] (PMID 10700573)
- SCN1A gene polymorphism affects the susceptibility to Phenytoin (PMID 17001291)
- SCN1A protein affects the susceptibility to Phenytoin (PMID 15805193)
- Phenytoin binds to [SCN1B protein binds to SCN3A protein] (PMID 15922564)
- Phenytoin results in decreased activity of [SCN1B protein binds to SCN3A protein] (PMID 15922564)
- SCN1B protein mutant form results in decreased susceptibility to Phenytoin (PMID 15922564)
- [Clobazam co-treated with Phenytoin] results in increased expression of SELE protein (PMID 16376047)
- Phenytoin results in increased expression of and results in increased activity of UGT1A1 protein (PMID 27413119)

Effects on cell and tissue processes:
- Phenytoin results in decreased cell population proliferation, in Embryo, Mammalian, Palate, Mesoderm, Cells (PMID 38191190)
- MIR4680 affects the reaction [Phenytoin results in decreased cellular metabolic process], in Embryo, Mammalian, Palate, Mesoderm, Cells (PMID 38191190)
- Phenytoin results in decreased cellular metabolic process, in Embryo, Mammalian, Palate, Mesoderm, Cells (PMID 38191190)
- Phenytoin inhibits the reaction [[SCN1B protein binds to SCN3A protein] which affects monoatomic ion transport], in CHO Cells (PMID 15922564)
- Phenytoin affects positive regulation of cell death, in Hep G2 Cells (PMID 23397584)
- Phenytoin results in increased positive regulation of cell death, in Hep G2 Cells (PMID 22524704)
- Phenytoin results in decreased xenobiotic metabolic process, in Myocytes, Cardiac, Cell Line (PMID 24021950)
- [Phenytoin results in decreased xenobiotic metabolic process] which results in decreased hydroxylation of Terfenadine, in Myocytes, Cardiac, Cell Line (PMID 24021950)
- Phenytoin results in increased xenobiotic metabolic process (PMID 25745819)
- Phenytoin results in increased xenobiotic metabolic process, in Liver, Cell Line, Tumor (PMID 35597399)
- [Phenytoin results in increased xenobiotic metabolic process] which results in increased metabolism of stiripentol, in Liver, Cell Line, Tumor (PMID 35597399)
